Causal activity model. Organism: Rattus norvegicus.

1. guanyl-nucleotide exchange factor adaptor activity, enabled by Grb2 [direct assay: PMID 8828504]
   part of: insulin-like growth factor receptor signaling pathway [PMID 8828504]

Gene products: Grb2

Model: Grb2 (RGD:619758)